Organism: Solibacter usitatus (strain Ellin6076)

Sub-pathway: riboflavin from 2-hydroxy-3-oxobutyl phosphate and 5-amino-6-(D-ribitylamino)uracil
Step 1 of 2: 6,7-dimethyl-8-ribityllumazine synthase, gene ribH (Acid_6223), UniProt Q01T71, EC 2.5.1.78
  (2S)-2-hydroxy-3-oxobutyl phosphate + 5-amino-6-(D-ribitylamino)uracil = 6,7-dimethyl-8-(1-D-ribityl)lumazine + phosphate + 2 H2O + H(+) [RHEA:26152]
  Function: Catalyzes the formation of 6,7-dimethyl-8-ribityllumazine by condensation of 5-amino-6-(D-ribitylamino)uracil with 3,4-dihydroxy-2-butanone 4-phosphate. This is the penultimate step in the biosynthesis of riboflavin.
  Evidence for the pathway: by sequence model

Pathway: riboflavin biosynthesis (cofactor biosynthesis) in Solibacter usitatus (strain Ellin6076).
